# [125I]ANP (human)
Type: peptide

Targets:
- Guanylyl cyclase-A [NPR1] (agonist, non-selective; human)
- natriuretic peptide receptor 3 [NPR3] (non-selective; human)